Organism: Pseudomonas aeruginosa PAO1
Location: Cytoplasmic
General function: carbon utilization, cellular catabolic process

## Gene Ontology
Process: carbon utilization; cellular catabolic process

Protein: malonate decarboxylase gamma subunit (mdcE, PA0212)